Possible Homo sapiens genes, matched automatically to the figure's text: PTCH1, SMO, SUFU

Caption: Hedgehog signaling pathway. (A) In the absence of hedgehog protein (Hh), patched 1 (PTCH1) inhibits smoothened (SMO) and suppressor of fused homolog (SUFU) inhibits the GLI transcription factors (GLI) leading to degradation of GLI and blockage of target gene transcription. (B) In the presence Hh, the inhibition of PTCH1 on SMO is released. SMO inhibits SUFU which releases GLI to move to the nucleus and initiates transcription. (C) Advanced basal cell cancers have PTCH1 mutations in approximately 70% of tumors as compared with 30% in metastatic basal cell cancer while SMO mutations are present in 10%–20% of tumors [, , ] (Table ). PTCH1 and SMO mutations activate the Hedgehog pathway. PTCH1 mutations inactivate PTCH1 hence abrogating its inhibitory effect on SMO. SMO mutations directly activate SMO. Both PTCH1 and SMO mutations result in inhibition of SUFU which then allows GLI-mediated transcription of target genes. In the presence of SMO inhibitors (vismodegib, sonidegib, saridegib), SUFU remains active and inhibits the GLI transcription factors, leading to degradation of GLI and blockage of target gene transcription. Itraconazole and arsenic trioxide inhibit the downstream effector GLI.
Paper: Advanced basal cell cancer: concise review of molecular characteristics and novel targeted and immune therapeutics. M Nikanjam, et al. Ann Oncol. 2018 Nov;29(11):2192-2199. PMC6290882, F1
Pathway figure: Hedgehog signaling pathway
